EC 3.5.4.1: cytosine deaminase (BRENDA) (part 2 of 5)
Reaction: cytosine + H2O = Uracil + NH3
Variants in Escherichia coli: construction of a chimeric fusion protein consisting of cytosine deaminase and uracil phosphoribosyltransferase in human pancreatic cancer and glioma cell lines, the recombinant fusion enzyme mediates 5-fluorouracil cell killing and leads to growth inhibition of tumor tissue, overview [Kaliberov 2006]; construction of a fusion gene in an adenoviral vector comprising human telomerase reverse transcriptase promoter, and cytosine deaminase from Escherichia coli [Shieh 2006]; D134A (site-directed mutagenesis, the mutant enzyme shows a higher affinity for cytosine than the wild-type enzyme) [Kaliberov 2007]; construction of and transfection with vectors encoding Escherichia coli cytosine deaminase and herpes simplex virus thymidine kinase leads to greater cell death in procaspase-3-expressing clones of 3AO cells, ovarian cancer cells than in control cells after treatment with ganciclovir or 5-fluorocytosine, as well as more rapid activation of caspase-3 and more rapid cleavage of poly (adenosine diphosphate-ribose) polymerase, overview [Song 2006]; expression of the enzyme in Rattus norvegicus, BDIX rats, in induced colorectal adenocarcinoma in a gene therapy approach leads to intratumor chemotherapy using 5-fluorocytosine, which is locally converted to 5-fluorouracil, the treatment results in destruction of the gene-modified tumor, other physiological processes might contribute to the tumor destruction, overview [Negroni 2007]; D314A (PCR-directed mutagenesis, activity against 5-fluorocytosine 2-fold increased, 17-fold lower sensitivity against native cytosine) [Dubeau 2009]; D314E/F316L/D317G (the mutant displays 9% substrate specificity towards cytosine and 1820% substrate specificity towards 5-fluorocytosine compared to the wild type enzyme) [Fuchita 2009]; V152A/F316C/D317G (the mutant displays 4% substrate specificity towards cytosine and 1920% substrate specificity towards 5-fluorocytosine compared to the wild type enzyme) [Fuchita 2009]; V315L/F316V/D317G (the mutant displays 6% substrate specificity towards cytosine and 1880% substrate specificity towards 5-fluorocytosine compared to the wild type enzyme) [Fuchita 2009]; D313A (metal contet: 0.57 Zn, 0.32 Fe. Mutant possesses less than 0.01% of activity of wild-type enzyme) [Hall 2011]; D313N (metal contet: 1.05 Zn, 0.05 Fe. kcat decreased compared to wild-type, Km increased compared to wild-type) [Hall 2011]; E217A (metal contet: 0.9 Zn, 0.08 Fe. Mutant possesses less than 0.01% of activity of wild-type enzyme) [Hall 2011]
Variants in Escherichia coli: E217Q (metal contet: 0.87 Zn, 0.15 Fe. Mutant possesses less than 0.01% of activity of wild-type enzyme) [Hall 2011]; H246A (metal contet: 0.59 Zn, 0.33 Fe. Mutant possesses less than 0.01% of activity of wild-type enzyme) [Hall 2011]; H246N (metal contet: 0.53 Zn, 0.29 Fe. Mutant possesses less than 0.01% of activity of wild-type enzyme) [Hall 2011]; H246Q (metal contet: 0.31 Zn, 0.33 Fe. kcat and Km decreased compared to wil-type) [Hall 2011]; Q156A (metal contet: 0.92 Zn, 0.04 Fe. Mutant possesses less than 0.01% of activity of wild-type enzyme) [Hall 2011]; Q156N (metal contet: 1.40 Zn, 0.04 Fe. Mutant possesses less than 0.01% of activity of wild-type enzyme) [Hall 2011]
Subunits in Escherichia coli: tetramer [West 1982]; tetramer (2 * 35000 + 2 * 46000, heterodimer, SDS-PAGE) [Katsuragi 1986b]; tetramer (4 * 52000, SDS-PAGE) [Austin 1992]; tetramer (4 * 48000, SDS-PAGE) [Porter 1993]; hexamer (6 * 48000, (alphabeta)8 barrel structure, crystal structure) [Ireton 2002]; stabilized by a unique domain-swapping interaction between enzyme subunits, the active site is located in the mouth of the enzyme barrel [Ireton 2002]; dimer (recombinant fusion protein HSV-1TKglyCD, SDS-PAGE) [Zhang 2007]
Molecular weight in Escherichia coli: 35000 Da (2 * 35000 + 2 * 46000, heterodimer, SDS-PAGE) [Katsuragi 1986b]; 46000 Da (2 * 35000 + 2 * 46000, heterodimer, SDS-PAGE) [Katsuragi 1986b]; 200000 Da (gel filtration) [Katsuragi 1986b, Kim 1987a]; 300000 Da (gel filtration) [Kim 1987a]; 52000 Da (4 * 52000, SDS-PAGE) [Austin 1992]; 210000 Da [Austin 1992]; 48000 Da (4 * 48000, SDS-PAGE) [Porter 1993]; 48000 Da (6 * 48000, (alphabeta)8 barrel structure, crystal structure) [Ireton 2002]; 90000 Da (recombinant fusion protein HSV-1TKglyCD) [Zhang 2007]
pH optimum in Escherichia coli: 8.5 [Katsuragi 1986b]; 9 [Katsuragi 1986b]; 7.5 (assay at) [Porter 2000, Li 2008]; 7.8 (assay at) [Guffey 2007]; 8.5 (assay at) [Hall 2011]
Temperature optimum in Escherichia coli: 50 °C [Katsuragi 1986b]; 25 °C (assay at) [Porter 2000, Li 2008]; 37 °C (assay at) [Zhang 2007, Hamaji 2007, Guffey 2007]; 60 °C (assay at) [Hidaka 2007]; 37 °C (in vivo assay at) [Kaliberov 2007]; 30 °C (assay at) [Hall 2011]
pH stability in Escherichia coli: 9-10 (most stable at) [Katsuragi 1986b]
Thermal stability in Escherichia coli: 60 °C [Katsuragi 1986b]; 60 °C (thermostable between pH 7-9) [Austin 1992]; 73 °C (extremely thermostable) [Porter 1993]
Stability in Escherichia coli: conjugation of poly-L-lysine to cytosine deaminase increases the enzyme's stability after uptake into cells, mechanism, overview [Li 2008]
Storage in Escherichia coli: 5°C, loses 40% of its activity after 2 weeks, lost activity can be restored by treatment with 0.05 mM FeSO4 [Porter 1993]
Crystal structure in Escherichia coli: 10 mg/ml purified recombinant His-tagged enzyme, vapour phase equilibration against 11-14% PEG 8000, 0.1 M HEPES, pH 7.3-7.7, 0.2 M MgCl2, in hanging drop geometry, flash-cooling in a buffer containing 30% v/v glycerol for cryoprotection, also crystallization of a seleno-methionine derivatized enzyme, X-ray diffraction structure determination and analysis at 1.5 A resolution [Ireton 2002]; wild-type enzyme and mutants D314G, D314A, D314S, free and in complex with mechanism-based inhibitor 5-fluoro-4-(S)-hydroxyl-3,4-dihydropyrimidine [Mahan 2004b]; the wild type enzyme in complex with the mechanism-based inhibitors 4-(R)-hydroxyl-3,4-dihydropyrimidine or 5-fluoro-4-(S)-hydroxyl-3,4-dihydropyrimidine and the mutant enzyme V152A/F316C/D317G are crystallized by the sitting drop vapor diffusion method, using 10-15% (w/v) PEG 6K, 200 mM MgCl2 and 100 mM HEPES (pH 7-8) [Fuchita 2009]; the structure of Zn-CDA is determined to a resolution of 1.7 A with phosphonocytosine a potent mimic of the putative tetrahedral intermediate bound in the active site [Hall 2011]
Cloning in Escherichia coli: CD gene codA cloned into mammalian expression vector, WiDr cells, a human CRC cell line transformed [Austin 1992, Huber 1994]; CDase gene cloned into pBS+ vector, gentically engineered Escherichia coli strain that overexpresses the codBA operon on a multicopy plasmid [Porter 1993]; therapeutic CDase gene for human metastatic colorectal carcinoma [Wei 1996]; codBA operon encoding cytosine permease and cytosine deaminase cloned [Erbs 1997]; expression of the enzyme from a replication-incompetent vector, comprising the cytosine deaminase gene and the L-plastin promoter, in human hepatocellular carcinoma cell lines HepG2, Chang Liver, Huh-7 and SK-Hep-1, expression analysis in the different cell lines, overview [Jung 2007]; expression of the fusion protein HSV-1TKglyCD in HEK-293 cells and in the human lung cancer cell line NCIH460 [Zhang 2007]; expression of recombinant cytosine deaminase in Bifidobacterium breve I-53-8w using a shuttle plasmid Escherichia coli-Bifidobacterium, overview [Hidaka 2007]; sucloning in strain JM109, construction of a shuttle plasmid Escherichia coli-Bifidobacterium longum, and expression in Bifidobacterium longum strain 105A, expression analysis [Hamaji 2007]; expression in human cervical epithelial adenocarcinoma cell line HeLa, human pancreatic carcinoma cell line MIA PaCa-2, and human colon carcinoma cell lines WiDr and HT29 [Liu 2007]; expression of a chimeric fusion protein consisting of cytosine deaminase and uracil phosphoribosyltransferase in human pancreatic cancer and glioma cell lines [Kaliberov 2006]; expression of the enzyme in human and murine cancer cell lines and tumors using a herpes simplex type 1 virus, HSV-1, by exchanging the viral gamma1_34.5 gene for the cytosine deaminase CD gene, method development for the oncolytic HSV vector in gene therapy, overview [Guffey 2007]; enzyme expression in murine colorectal cancer cell line MC38 [Chaszczewska-Markowska 2008]; plasmid pBCMGSNeo/CD/CMV containing cytosine deaminase of Escherichia coli used for transfection of MC-38 cells [Chaszczewska-Markowska 2008]; expression of the recombinant fusion gene from adenoviral vector under control of the human telomerase reverse transcriptase promoter in murine syngeneic MBT-2 bladder tumor cells, overview [Shieh 2006]; development of an adenoviral vector for enzyme expression in cancer treatment by gene therapy, expression of the enzyme mutant D134A using this vector in human glioma cell lines D54MG, U87MG, and U251MG [Kaliberov 2007]
Cloning in Escherichia coli: expression of the enzyme in Rattus norvegicus, BDIX rats, in induced colorectal adenocarcinoma in a gene therapy approach [Negroni 2007]; pMP201 vector and derivatives with aminoglycoside resistance gene, synthetic version of the cytosine deaminase gene (CodA), optimized for expression in Streptomyces species, generation of Streptomyces lividans TK24 protoplasts, transformation of Streptomyces lividans [Dubeau 2009]; expressed in Escherichia coli BL21(DE3) and BL21-RIL cells [Fuchita 2009]; expressed in bone marrow-derived mesenchymal stem cells [You 2009]
Purification in Escherichia coli: recombinant enzyme as a mixture of Zn2+ and Fe2+ enzyme forms [Porter 2000]; Ni-NTA column chromatography [Fuchita 2009]
Application in Escherichia coli: medicine (new approach to chemotherapy of cancer, using substrate 5-fluorocytosine orally and enzyme capsules implanted locally, using conversion of product 5-fluorouracil, a potent antineoplastic substance, which is strongly toxic for mammalian cells as chemotherapeutic tool against tumors, enzyme/prodrug gene therapy, artificial gene composed for metastatic colorectal carcinoma) [Katsuragi 1986a, Katsuragi 1986b, Huber 1994, Wei 1996]; medicine (gene therapy for treatment of primary and metastatic tumors in the liver, development of gene therapy treatment for metastatic colorectal carcinoma) [Austin 1992]; medicine (oral 5-fluorocytosine in combination with selective delivery of CDase to cancerous cells by selectively introducing the bacterial CDase gene into the genome) [Porter 1993]; medicine [Erbs 1997, Kim 1998]; medicine (enzyme is of interest both for antimicrobial drug design and for gene therapy applications against tumors) [Ireton 2002]; medicine (construction of secreted form of enzyme by fusion with pre-prosegment of human tissue plasminogen activator. Secreted enzyme temporarily spares transduced cells and enhanced accumulation of extracellular 5-fluorouracil. Tumors expressing the secreted enzyme have an improved response to 5-fluorocytosine treatment compared to tumors expressing intracellular enzyme) [Rehemtulla 2004]; medicine (mutant enzyme with improved activity towards cancer prodrug 5-fluorouracil for suicide gene therapy) [Mahan 2004a]; pharmacology (the recombinant fusion enzyme HSV-1TKglyCD might be useful in cancer gene therapy) [Zhang 2007]; pharmacology (exogenous cytosine deaminase gene expression in Bifidobacterium breve I-53-8w for tumor-targeting enzyme/prodrug therapy, overview) [Hidaka 2007]; medicine (establishment of a hypoxia-dependent prodrug-activating system using the enzyme cloned into a hypoxia-targeted adenoviral vector, overview) [Liu 2007]; pharmacology (applicability of gene-directed enzyme prodrug therapy (GDEPT), prodrug encapsulation in liposomes, liposomal 5-fluorocytosine (5-FC) achieves high local concentration for suicide therapy) [Chaszczewska-Markowska 2008]; medicine (the enzyme is useful in gene therapy for treatment of cancer, bladder tumor model, overview) [Shieh 2006]; medicine (the enzyme is useful in treatment of human ovarian cancer by genetic prodrug activation therapy, overview) [Song 2006]; medicine (the enzyme is useful in gene therapy of cancers, conjugation of poly-L-lysine to cytosine deaminase improves the efficacy of enzyme/prodrug cancer therapy, overview) [Li 2008]
Application in Escherichia coli: pharmacology (negative selection system for actinobacteria based on cytosine deaminase) [Dubeau 2009]; medicine (cytosine deaminase is used in combination with 5-fluorocytosine as an enzyme-prodrug combination for targeted genetic cancer treatment) [Fuchita 2009]; medicine (the cytosine deaminase-human mesenchymal stem cell/5-fluorocytosine system is a potential molecular chemotherapeutic tool for cancer treatment) [You 2009]; biotechnology (a chitosan-entrapped cytosine deaminase nanocomposite is developped. Sustained release of cytosine deaminase from the nanocomposite up to one week depicts its potential implication in prodrug inducted enzyme therapy) [Yata 2011]; medicine (a Salmonella typhimurium strain overexpressing CodA and resistant to 5-fluorouracyl due to deletion of the Upp gene sequence, after infecting tumour cell cultures, shows increased cytotoxic and bystander effects under standard induction conditions. A PurD mutation in the producer strain controls its intracellular proliferation by the presence of adenine and avoids the intrinsic Salmonella cell death induction) [Mesa-Pereira 2015]; agriculture CodA can be used as a negative selection marker in Glycine max. Wild-type seedlings are not affected by inclusion of 5-fluorcytosine in growth media, whiule transgenic Glycine max plants expressing CodA and grown in the presence of more than 200 microg/ml 5-fluorocytosine exhibit reductions in hypocotyl and tap-root lengths, and severe suppression of lateral root development [Shao 2015]; analysis in a selection-rooting assay CodA-expressing aerial tissues or shoot cuttings of Glycine max are inhibited for root formation in media containing 5-fluorouracil [Shao 2015]
Names used in Escherichia coli: CDase [Porter 2000, You 2009]; Zn2+CDase [Porter 2000]; CD [Ireton 2002, Chaszczewska-Markowska 2008]; CodA protein [Dubeau 2009]; CDA [Hall 2011, Manta 2014]; cytosine deaminase [Yata 2011]; codA [Mesa-Pereira 2015, Shao 2015]

References:
[West 1982] West, T.P.; Shanley, M.S.; O'Donovan, G.A. Purification and some properties of cytosine deaminase from Salmonella typhimurium (1982), Biochim. Biophys. Acta, 791, 251-258.
[Katsuragi 1986a] Katsuragi, T.; Sakai, T.; Tonomura, K. Affinity chromatography of cytosine deaminase from Escherichia coli with immobilized pyrimidine compounds (1986), Agric. Biol. Chem., 50, 1713-1719.
[Katsuragi 1986b] Katsuragi, T.; Sakai, T.; Matsumoto, K.; Tonomura, K. Cytosine deaminase from Escherichia coli-production, purification and some characteristics (1986), Agric. Biol. Chem., 50, 1721-1730.
[Kim 1987a] Kim, J.M.; Shimizu, S.; Yamada, H. Cytosine deaminase that hydrolyzes creatinine to N-methylhydantoin in various cytosine deaminase-forming microorganisms (1987), Arch. Microbiol., 147, 58-63.
[Austin 1992] Austin, E.A.; Huber, B.E. A first step in the development of gene therapy for colorectal carcinoma: Clonig, sequencing, and expression of Escherichia coli cytosine deaminase (1992), Mol. Pharmacol., 43, 380-387.
[Porter 1993] Porter, D.J.T.; Austin, E.A. Cytosine deaminase the roles of divalent metal ions in catalysis (1993), J. Biol. Chem., 268, 24005-24011.
[Huber 1994] Huber, B.E.; Austin, E.A.; Richards, C.A.; Davis, S.T.; Good, S.S. Metabolism of 5-fluorocytosine to 5-fluorouracil in human colorectal tumor cells transduced with the cytosine deaminase gene: Significant antitumor effects when only a small percentage of tumor cells express cytosine deaminase (1994), Proc. Natl. Acad. Sci. USA, 91, 8302-8306.
[Wei 1996] Wei, K.; Huber, B.E. Cytosine deaminase gene as a positive selection marker (1996), J. Biol. Chem., 271, 3812-3816.
[Erbs 1997] Erbs, P.; Exinger, F.; Jund, R. Characterization of the Saccharomyces cerevisiae FCY1 gene encoding cytosine deaminase and its homologue FCA1 of Candida albicans (1997), Curr. Genet., 31, 1-6.
[Kim 1998] Kim, T.H.; Yu, T.S. Chemical modification of extracellular cytosine deaminase from Chromobacterium violaceum YK 391 (1998), J. Microbiol. Biotechnol., 8, 581-587.
[Porter 2000] Porter, D.J.T. Escherichia coli cytosine deaminase: the kinetics and thermodynamics for binding of cytosine to the apoenzyme and the Zn2+ holoenzyme are similar (2000), Biochim. Biophys. Acta, 1476, 239-252.
[Ireton 2002] Ireton, G.C.; McDermott, G.; Black, M.E.; Stoddard, B.L. The structure of Escherichia coli cytosine deaminase (2002), J. Mol. Biol., 315, 687-697.
[Rehemtulla 2004] Rehemtulla, A.; Hamstra, D.A.; Kievit, E.; Davis, M.A.; Ng, E.Y.; Dornfeld, K.; Lawrence, T.S. Extracellular expression of cytosine deaminase results in increased 5-FU production for enhanced enzyme/prodrug therapy (2004), Anticancer Res., 24, 1393-1399.
[Mahan 2004a] Mahan, S.D.; Ireton, G.C.; Stoddard, B.L.; Black, M.E. Alanine-scanning mutagenesis reveals a cytosine deaminase mutant with altered substrate preference (2004), Biochemistry, 43, 8957-8964.
[Mahan 2004b] Mahan, S.D.; Ireton, G.C.; Knoeber, C.; Stoddard, B.L.; Black, M.E. Random mutagenesis and selection of Escherichia coli cytosine deaminase for cancer gene therapy (2004), Protein Eng. Des. Sel., 17, 625-633.
[Jung 2007] Jung, K.; Kim, S.; Lee, K.; Kim, C.; Chung, I. Cytotoxic effect of a replication-incompetent adenoviral vector with cytosine deaminase gene driven by L-plastin promoter in hepatocellular carcinoma cells (2007), Arch. Pharm. Res., 30, 770-777.
[Zhang 2007] Zhang, J.; Wang, Z.; Wei, F.; Qiu, W.; Zhang, L.; Huang, Q. Computational modeling and functional analysis of Herpes simplex virus type-1 thymidine kinase and Escherichia coli cytosine deaminase fusion protein (2007), Biochem. Biophys. Res. Commun., 360, 46-50.
[Hidaka 2007] Hidaka, A.; Hamaji, Y.; Sasaki, T.; Taniguchi, S.; Fujimori, M. Exogenous cytosine deaminase gene expression in Bifidobacterium breve I-53-8w for tumor-targeting enzyme/prodrug therapy (2007), Biosci. Biotechnol. Biochem., 71, 2921-2926.
[Hamaji 2007] Hamaji, Y.; Fujimori, M.; Sasaki, T.; Matsuhashi, H.; Matsui-Seki, K.; Shimatani-Shibata, Y.; Kano, Y.; Amano, J.; Taniguchi, S. Strong enhancement of recombinant cytosine deaminase activity in Bifidobacterium longum for tumor-targeting enzyme/prodrug therapy (2007), Biosci. Biotechnol. Biochem., 71, 874-883.
[Liu 2007] Liu, J.; Harada, H.; Ogura, M.; Shibata, T.; Hiraoka, M. Adenovirus-mediated hypoxia-targeting cytosine deaminase gene therapy enhances radiotherapy in tumour xenografts (2007), Br. J. Cancer, 96, 1871-1878.
[Kaliberov 2006] Kaliberov, S.A.; Chiz, S.; Kaliberova, L.N.; Krendelchtchikova, V.; Della Manna, D.; Zhou, T.; Buchsbaum, D.J. Combination of cytosine deaminase suicide gene expression with DR5 antibody treatment increases cancer cell cytotoxicity (2006), Cancer Gene Ther., 13, 203-214.
[Guffey 2007] Guffey, M.B.; Parker, J.N.; Luckett, W.S.; Gillespie, G.Y.; Meleth, S.; Whitley, R.J.; Markert, J.M. Engineered herpes simplex virus expressing bacterial cytosine deaminase for experimental therapy of brain tumors (2007), Cancer Gene Ther., 14, 45-56.
[Chaszczewska-Markowska 2008] Chaszczewska-Markowska, M.; Stebelska, K.; Sikorski, A.; Madej, J.; Opolski, A.; Ugorski, M. Liposomal formulation of 5-fluorocytosine in suicide gene therapy with cytosine deaminase - for colorectal cancer (2008), Cancer Lett., 262, 164-172.
[Shieh 2006] Shieh, G.S.; Shiau, A.L.; Yo, Y.T.; Lin, P.R.; Chang, C.C.; Tzai, T.S.; Wu, C.L. Low-dose etoposide enhances telomerase-dependent adenovirus-mediated cytosine deaminase gene therapy through augmentation of adenoviral infection and transgene expression in a syngeneic bladder tumor model (2006), Cancer Res., 66, 9957-9966.
[Kaliberov 2007] Kaliberov, S.A.; Markert, J.M.; Gillespie, G.Y.; Krendelchtchikova, V.; Della Manna, D.; Sellers, J.C.; Kaliberova, L.N.; Black, M.E.; Buchsbaum, D.J. Mutation of Escherichia coli cytosine deaminase significantly enhances molecular chemotherapy of human glioma (2007), Gene Ther., 14, 1111-1119.
[Song 2006] Song, Y.; Kong, B.; Ma, D.; Qu, X.; Jiang, S. Procaspase-3 enhances the in vitro effect of cytosine deaminase-thymidine kinase disuicide gene therapy on human ovarian cancer (2006), Int. J. Gynecol. Cancer, 16, 156-164.
[Li 2008] Li, C.; Wildes, F.; Winnard, P.; Artemov, D.; Penet, M.F.; Bhujwalla, Z.M. Conjugation of poly-L-lysine to bacterial cytosine deaminase improves the efficacy of enzyme/prodrug cancer therapy (2008), J. Med. Chem., 51, 3572-3582.
[Negroni 2007] Negroni, L.; Samson, M.; Guigonis, J.M.; Rossi, B.; Pierrefite-Carle, V.; Baudoin, C. Treatment of colon cancer cells using the cytosine deaminase/5-fluorocytosine suicide system induces apoptosis, modulation of the proteome, and Hsp90beta phosphorylation (2007), Mol. Cancer Ther., 6, 2747-2756.
[Dubeau 2009] Dubeau, M.; Ghinet, M.G.; Jacques, P.; Clermont, N.; Beaulieu, C.; Brzezinski, R. Cytosine deaminase as a negative selection marker for gene disruption and replacement in the genus Streptomyces and other actinobacteria (2009), Appl. Environ. Microbiol., 75, 1211-1214.
[Fuchita 2009] Fuchita, M.; Ardiani, A.; Zhao, L.; Serve, K.; Stoddard, B.L.; Black, M.E. Bacterial cytosine deaminase mutants created by molecular engineering show improved 5-fluorocytosine-mediated cell killing in vitro and in vivo (2009), Cancer Res., 69, 4791-4799.
[You 2009] You, M.H.; Kim, W.J.; Shim, W.; Lee, S.R.; Lee, G.; Choi, S.; Kim, D.Y.; Kim, Y.M.; Kim, H.; Han, S.U. Cytosine deaminase-producing human mesenchymal stem cells mediate an antitumor effect in a mouse xenograft model (2009), J. Gastroenterol. Hepatol., 24, 1393-1400.
[Hall 2011] Hall, R.S.; Fedorov, A.A.; Xu, C.; Fedorov, E.V.; Almo, S.C.; Raushel, F.M. Three-dimensional structure and catalytic mechanism of cytosine deaminase (2011), Biochemistry, 50, 5077-5085.
[Yata 2011] Yata, V.K.; Ghosh, S.S. Synthesis and characterization of a novel chitosan based E. coli cytosine deaminase nanocomposite for potential application in prodrug enzyme therapy (2011), Biotechnol. Lett., 33, 153-157.
[Manta 2014] Manta, B.; Raushel, F.M.; Himo, F. Reaction mechanism of zinc-dependent cytosine deaminase from Escherichia coli: a quantum-chemical study (2014), J. Phys. Chem. B, 118, 5644-5652.
[Mesa-Pereira 2015] Mesa-Pereira, B.; Medina, C.; Camacho, E.; Flores, A.; Santero, E. Improved cytotoxic effects of Salmonella-producing cytosine deaminase in tumour cells (2015), Microb. Biotechnol., 8, 169-176 .
[Shao 2015] Shao, M.; Michno, J.M.; Hotton, S.K.; Blechl, A.; Thomson, J. A bacterial gene codA encoding cytosine deaminase is an effective conditional negative selectable marker in Glycine max (2015), Plant Cell Rep., 34, 1707-1716 .